hsa-miR-374c-5p
Homo sapiens, miRTarBase

Content: experimentally tested microRNA to target interactions; genes are those of the organism named

Weak evidence from HITS-CLIP, PMID 19536157 (5):
TIMM8A, UTP15, PHACTR2, VTA1, C17orf75

Weak evidence from HITS-CLIP, PMID 21572407 (2):
GPR50, CREBRF

Weak evidence from HITS-CLIP, PMID 23313552 (2):
HIPK3 KIF5B

Weak evidence from HITS-CLIP, PMID 23824327 (9):
- AIFM2 (AIF family member 2, ferroptosis suppressor)
- ARHGAP6 (Rho GTPase activating protein 6)
- ARIH1 (ariadne RBR E3 ubiquitin protein ligase 1)
- ELK4 (ETS transcription factor ELK4)
- PPP4R2 (protein phosphatase 4 regulatory subunit 2)
- PRSS23 (serine protease 23)
- SLC23A3 (solute carrier family 23 member 3)
- ZDHHC20 (zDHHC palmitoyltransferase 20)
- ZNF610 (zinc finger protein 610)

Weak evidence from HITS-CLIP, PMID 27418678 (3):
- NRP2 (neuropilin 2)
- C21orf91 (chromosome 21 open reading frame 91)
- ETFDH (electron transfer flavoprotein dehydrogenase)

Weak evidence from HITS-CLIP, PMID 28735896 (1):
- BTBD9 (BTB domain containing 9)

Weak evidence from PAR-CLIP, PMID 20371350 (10):
- ABT1 (activator of basal transcription 1)
- ADM (adrenomedullin)
- ARPC3 (actin related protein 2/3 complex subunit 3)
- DIPK1A (divergent protein kinase domain 1A)
- PSD3 (pleckstrin and Sec7 domain containing 3)
- PSEN1 (presenilin 1)
- RPS17 (ribosomal protein S17)
- SESN3 (sestrin 3)
- YOD1 (YOD1 deubiquitinase)
- YTHDF1 (YTH N6-methyladenosine RNA binding protein F1)

Weak evidence from PAR-CLIP, PMID 21572407 (16):
- IGF2BP3 (insulin like growth factor 2 mRNA binding protein 3)
- ZNF681 (zinc finger protein 681)
- SATB1 (SATB homeobox 1)
- DDX52 (DExD-box helicase 52)
- MRPL58 (mitochondrial ribosomal protein L58)
- RAC1 (Rac family small GTPase 1)
- DSN1 (DSN1 component of MIS12 kinetochore complex)
- MIGA1 (mitoguardin 1)
- SGO1 (shugoshin 1)
- GNL3 (G protein nucleolar 3)
- SPIRE1 (spire type actin nucleation factor 1)
- CAMSAP2 (calmodulin regulated spectrin associated protein family member 2)
- MAP3K21 (mitogen-activated protein kinase kinase kinase 21)
- TFAP2C (transcription factor AP-2 gamma)
- ZNF107 (zinc finger protein 107)
- MYZAP (myocardial zonula adherens protein)

Weak evidence from PAR-CLIP, PMID 22012620 (7):
- MTPN (myotrophin)
- NHLRC2 (NHL repeat containing 2)
- PDZD8 (PDZ domain containing 8)
- TBC1D15 (TBC1 domain family member 15)
- TMTC1 (transmembrane O-mannosyltransferase targeting cadherins 1)
- TRIM56 (tripartite motif containing 56)
- ZNF695 (zinc finger protein 695)

Weak evidence from PAR-CLIP, PMID 22100165 (2):
- ESD (esterase D)
- ATAD2 (ATPase family AAA domain containing 2)

Weak evidence from PAR-CLIP, PMID 22291592 (5):
CYP1A1, CANX, EXOC7, TRIM67, GPR26

Weak evidence from PAR-CLIP, PMID 23446348 (10):
GPATCH8, TRIM2, KCNMB1, SCAF4, ZNF850, PEX13, DDIT4, CLEC4E, KPNA6, ABHD18

Weak evidence from PAR-CLIP, PMID 23592263 (16):
ANKRD33B CALM2 CAPRIN2 CNBP DENND5B DERL2 MID1 PDK3 PTP4A1 RO60 RREB1 SKI SLC35F5 TMEM64 TRPS1 WEE1

Weak evidence from PAR-CLIP, PMID 24398324 (4):
- JUN (Jun proto-oncogene, AP-1 transcription factor subunit)
- FZD6 (frizzled class receptor 6)
- E2F7 (E2F transcription factor 7)
- CASP2 (caspase 2)

Weak evidence from PAR-CLIP, PMID 26701625 (1):
MAVS

Weak evidence from PAR-CLIP, PMID 27292025 (2):
BCL2L11, DNAJB9
